Gmfb (MGI:MGI:1927133)
GO-CAM causal activity model. Organism: Mus musculus.

Annotated activities:
- Gmfb acts causally upstream of or within learning [mutant phenotype: PMID 15451385]
- Gmfb acts causally upstream of or within locomotory behavior [mutant phenotype: PMID 15451385]